The α-KTx15 scorpion toxin (α-KTx15) Family (TC 8.B.8)
======================================================

Transporter Classification Database family. Class 8: Accessory Factors Involved in Transport; subclass 8.B: Ribosomally synthesized protein/peptide toxins/agonists that target channels and carriers. Superfamily: Defensin Superfamily. 9 transport systems.

8.B.8.1.1  Discrepin (K+ channel toxin α-KTx15.6) (solution structure solved (2AXK_A); Prochnicka-Chalufour et al., 2006)
Example: Discrepin of Tityus discrepans (P84777) [Scorpions]
Protein: P84777 - Potassium channel toxin alpha-KTx 15.6 - Tityus discrepans (Venezuelan scorpion) - 1 TMS - Secreted
Structures: 2AXK
PMIDs: 19470401, 15369825, 16705749, 16460026
Pfam: PF00451

8.B.8.1.2  Tx3 toxin; active on A-type K+ and HERG currents (Huys et al., 2004)
Example: Tx3 of Buthus (Mesobuthus) martensii (Q8I0L5) [Scorpions]
Protein: Q8I0L5 - Potassium channel toxin alpha-KTx 15.2 - Olivierus martensii (Manchurian scorpion) (Mesobuthus martensii) - Secreted
PMIDs: 14599291, 11457451, 12473099, 12637022
Pfam: PF00451

8.B.8.1.3  Margatoxin MgTx; Toxin Ce; K+ channel toxin α-KTx of 39 aas. Blocks Kv1.3/KCNA3 voltage-gated potassium channels of human T-lymphocytes but not Ca2+-activated K+ channel
Example: MgTx of Centruroides elegans (bark scorpion) [Animals]
Protein: P40755 - Potassium channel toxin alpha-KTx 2.2 - Centruroides margaritatus (Central American bark Scorpion) - Secreted
Structures: 1MTX

8.B.8.1.4  K+ channel toxin 2.11 of 39 aas; also called Toxin Ce4.
Example: Ce4 of Centruroides elegans [Animals]
Protein: P0C164 - Potassium channel toxin alpha-KTx 2.11 - Centruroides elegans (Bark scorpion) - Secreted

8.B.8.1.5  Matentoxin-1 of 59 aas.
Example: Matentoxin-1 of Mesobuthus martensii [Animals]
Protein: Q9NBG9 - Potassium channel toxin alpha-KTx 16.2 - Olivierus martensii (Manchurian scorpion) (Mesobuthus martensii) - 1 TMS - Secreted
Structures: 1M2S

8.B.8.1.6  Putative K+ channel inhibitor, αKTx30.3; SjKTx51
Example: KTx51 of Scorpiops jendeki [Animals]
Protein: P0DL35 - Potassium channel toxin alpha-KTx 30.3 - Scorpiops jendeki (Scorpion) (Scorpiops hardwickii jendeki) - 1 TMS - Secreted

8.B.8.1.7  Potassium channel toxin alpha-KTx 6.21; Urotoxin, of 62 aas. Blocker of voltage-gated potassium channels. It has highest activity on human voltage-gated potassium channel Kv1.2/KCNA2 channels, with an IC50 of 160 pM, whereas its affinity for other channels tested was in the nanomolar range (Luna-Ramírez et al. 2014).
Example: α-KTx 6.21 of Urodacus yaschenkoi (Inland robust scorpion)
Protein: P0DL37 - Potassium channel toxin alpha-KTx 6.21 - Urodacus yaschenkoi (Inland robust scorpion) - 1 TMS - Secreted
Structures: 6MZT

8.B.8.1.8  Potassium channel toxin alpha-KTx 6.11; male-specific potassium channel inhibitor IsTX of 63 aas and 1 N-terminal TMS. Blocks voltage-gated potassium channels Kv1.1/KCNA1 and Kv1.3/KCNA3. Causes paralysis to crickets.
Example: ITx 6.11 of Opisthacanthus madagascariensis (Scorpion)
Protein: P0C194 - Potassium channel toxin alpha-KTx 6.11 - Opisthacanthus madagascariensis (Scorpion) - 1 TMS - Secreted
Structures: 1WMT

8.B.8.1.11  K+ channel toxin, α-KTx3.12 of Androctonus amoreuxi (African fattail scorpion; Scorpio amoreuxi) of 38 aas. It is a potent inhibitor of voltage-dependent potassium channels, with a preference for Kv1.3/KCNA3 versus Kv1.2/KCNA2 (Abbas et al. 2008). Members of this family can also form lethal sterol-dependent membrane pores called sterolysins (Place et al. 2024).
Example: α-KTx3.12 of Androctonus amoreuxi (African fattail scorpion) (Scorpio amoreuxi)
Substrates: molecule
Protein: P0C8R1 - Potassium channel toxin alpha-KTx 3.12 - Androctonus amoreuxi (African fattail scorpion) (Scorpio amoreuxi) - Secreted